Relations of Homo sapiens CTAGE11P in Comparative Toxicogenomics Database, through Pathway Commons

CTAGE11P is affected by benzo[a]pyrene [PMID 27901495]; bisphenol A [PMID 31715268].